Curated chemical-gene interactions, Comparative Toxicogenomics Database
Organism: Rattus norvegicus

The compound results in decreased activity of protein:
- Scn10a, Scn2a (PMID 22972919)

Interactions in context:
- the compound promotes the reaction [huwentoxin IV, Selenocosmia huwena results in decreased activity of SCN2A protein] (PMID 22972919)

Compound: APETx2 protein, Anthopleura elegantissima (MeSH C501880)
